HBEGF: innate immunity interactions
Curated in InnateDB. Organism: Homo sapiens.

VDR physically associates with HBEGF gene (physical association; HBEGF DNA). chromatin immunoprecipitation assay, monocyte, peripheral blood, PMID 24185200